3-phenylpropionic acid
Rattus norvegicus, Comparative Toxicogenomics Database, MeSH C035253

Interactions in context:
- UGT2B1 protein results in increased glucuronidation of 3-phenylpropionic acid (PMID 8302279)

Effects on cell and tissue processes:
- [Methomyl affects carboxylic acid metabolic process] which results in increased abundance of 3-phenylpropionic acid, in Urine (PMID 28425351)
